Curated lipid reactions of one Homo sapiens enzyme (SwissLipids):

- ATP + (R)-5-phosphomevalonate => (R)-5-diphosphomevalonate + ADP [RHEA:16342]
- (R)-5-diphosphomevalonate + ADP => (R)-5-phosphomevalonate + ATP [RHEA:16343]

Name of this entry: PMVK (Phosphomevalonate kinase, Q15126), Homo sapiens.